Regulator: TP53BP2
Type: protein
Organism: Homo sapiens
Identifier: Q13625
Protein name: Apoptosis-stimulating of p53 protein 2

Targets:
TP53BP2 up-regulates TP53 by binding. PMID 11839776
TP53BP2 down-regulates PPP1R14A by binding. PMID 8549741